EC 1.1.1.367: UDP-2-acetamido-2,6-beta-L-arabino-hexul-4-ose reductase

Reaction catalysed:
- UDP-2-acetamido-2,6-dideoxy-beta-L-arabino-hex-4-ulose + NADPH + H(+) = UDP-2-acetamido-2,6-dideoxy-beta-L-talose + NADP(+)
- UDP-2-acetamido-2,6-dideoxy-beta-L-arabino-hex-4-ulose + NADH + H(+) = UDP-2-acetamido-2,6-dideoxy-beta-L-talose + NAD(+)
Comments:
- Part of the biosynthesis of UDP-N-acetyl-L-fucosamine.
- Isolated from the bacteria Pseudomonas aeruginosa and Staphylococcus aureus.
Class: Oxidoreductases (EC 1.-.-.-) > Acting on the CH-OH group of donors (EC 1.1.-.-) > With NAD(+) or NADP(+) as acceptor (EC 1.1.1.-)
Rhea reactions: UDP-2-acetamido-2,6-dideoxy-beta-L-arabino-hex-4-ulose + NADPH + H(+) = UDP-2-acetamido-2,6-dideoxy-beta-L-talose + NADP(+) (RHEA:30835); UDP-2-acetamido-2,6-dideoxy-beta-L-arabino-hex-4-ulose + NADH + H(+) = UDP-2-acetamido-2,6-dideoxy-beta-L-talose + NAD(+) (RHEA:40159)
Pathways recorded on its proteins:
- Bacterial outer membrane biogenesis; LPS O-antigen biosynthesis (1)

Swiss-Prot proteins (1 in 1 organisms):
- Pseudomonas aeruginosa: wbjC (Q9XC60)
